Urea degradation in Magnetococcus marinus (strain ATCC BAA-1437 / JCM 17883 / MC-1)

Class: Nitrogen metabolism

Sub-pathway: CO(2) and NH(3) from urea (urease route)
Step 1 of 1: Urease subunit gamma, gene ureA (Mmc1_1025), UniProt A0L6F0, EC 3.5.1.5
  urea + 2 H2O + H(+) = hydrogencarbonate + 2 NH4(+) [RHEA:20557]
  Location: Cytoplasm
  Evidence for the pathway: by sequence model
Step 1 of 1: Urease subunit beta, gene ureB (Mmc1_1026), UniProt A0L6F1, EC 3.5.1.5
  urea + 2 H2O + H(+) = hydrogencarbonate + 2 NH4(+) [RHEA:20557]
  Location: Cytoplasm
  Evidence for the pathway: by sequence model
Step 1 of 1: Urease subunit alpha, gene ureC (Mmc1_1027), UniProt A0L6F2, EC 3.5.1.5
  urea + 2 H2O + H(+) = hydrogencarbonate + 2 NH4(+) [RHEA:20557]
  Cofactors: Ni cation
  Location: Cytoplasm
  Evidence for the pathway: by sequence model
